MNXR99638: Fumarate reductase / succinate dehydrogenase (irreversible) (periplasmic, membrane potential dissipating)

Reaction: 2 PMF (MNXM01) [side 1] + Menaquinol 8 (MNXM1368769) [side 1] + fumarate (MNXM737340) [side 1] = 2 PMF (MNXM01) [side 2] + MK-8 (MNXM1370053) [side 1] + succinate (MNXM25) [side 1]
Mass and charge balanced. Transport between compartments.
Compounds:
- PMF (MNXM01; mnx:PMF), H, charge 1, SMILES [H+]
- Menaquinol 8 (MNXM1368769; biggM:mql8), C51H74O2, charge 0, SMILES CC(C)=CCCC(C)=CCCC(C)=CCCC(C)=CCCC(C)=CCCC(C)=CCCC(C)=CCCC(C)=CCC1=C(O)C2=C(C=CC=C2)C(O)=C1C
- fumarate (MNXM737340; chebi:29806), C4H2O4, charge -2, SMILES O=C([O-])/C=C/C(=O)[O-]
- MK-8 (MNXM1370053; chebi:205208), C51H72O2, charge 0, SMILES CC(C)=CCCC(C)=CCCC(C)=CCCC(C)=CCCC(C)=CCCC(C)=CCCC(C)=CCCC(C)=CCC1=C(C)C(=O)C2=C(C=CC=C2)C1=O
- succinate (MNXM25; chebi:30031), C4H4O4, charge -2, SMILES O=C([O-])CCC(=O)[O-]

The same reaction in each source database:
- BiGG FRD2rpp (Fumarate reductase / succinate dehydrogenase (irreversible) (periplasmic, membrane potential dissipating)): Fumarate [cytosol] + 2 H+ [cytosol] + Menaquinol 8 [cytosol] = Menaquinone 8 [cytosol] + Succinate [cytosol] + 2 H+ [periplasm]
